A compound

Properties
* Formula: NH2R

Reactions
* Protein glutamine + this compound <=> Protein N5-alkylglutamine + Ammonia (R03983, EC 2.3.2.13)

This compound is Alkylamine.
KEGG compound C01664

Comment
* Generic compound in reaction hierarchy

Cross-references
* PubChem: 4812
* ChEBI: 13759
